lpp (ZFIN:ZDB-GENE-040426-918)
Organism: Danio rerio
Type: Gene Ontology causal activity model

Annotated activities:
- lpp acts causally upstream of or within dorsal convergence [mutant phenotype: PMID 18582857]
- lpp acts causally upstream of or within convergent extension involved in gastrulation [genetic interaction: PMID 18582857]
- lpp has protein binding [physical interaction: PMID 18582857]